FA BRCA pathway (SBML model, repository sybila/bn-ck-analysis)

Publication: PMID 22267503

MOTIVATION: Fanconi anemia (FA) is a chromosomal instability syndrome originated by inherited mutations that impair the Fanconi Anemia/Breast Cancer (FA/BRCA) pathway, which is committed to the repair of DNA interstrand cross-links (ICLs). The disease displays increased spontaneous chromosomal aberrations and hypersensitivity to agents that create DNA interstrand cross-links. In spite of DNA damage, FA/BRCA-deficient cells are able to progress throughout the cell cycle, probably due to the activity of alternative DNA repair pathways, or due to defects in the checkpoints that monitor DNA integrity. RESULTS: We propose a Boolean network model of the FA/BRCA pathway, Checkpoint proteins and some alternative DNA repair pathways. To our knowledge, this is the largest network model incorporating a DNA repair pathway. Our model is able to simulate the ICL repair process mediated by the FA/BRCA pathway, the activation of Checkpoint proteins observed by recurrent DNA damage, as well as the repair of DNA double-strand breaks and DNA adducts. We generated a series of simulations for mutants, some of which have never been reported and thus constitute predictions about the function of the FA/BRCA pathway. Finally, our model suggests alternative DNA repair pathways that become active whenever the FA/BRCA pathway is defective.

Compartments: cytosol

Species
- p53: symbol S_1; initial 0; levels 0-1. Tumor protein p53[Homo sapiens(human)]
- FAcore: symbol S_2; initial 0; levels 0-1. Fanconi Anemia core complex
- HRR: symbol S_3; initial 0; levels 0-1. *Homologous recombination repair
- ATR: symbol S_4; initial 0; levels 0-1. *Ataxia Telangiectasia and Rad3-Related checkpoint protein *ATR phosphorylates multiple FA/BRCA and FA/BRCA-associated proteins
- ADD: symbol S_5; initial 0; levels 0-1. *DNA adducts
- MRN: symbol S_6; initial 0; levels 0-1. *MRN exonuclease *MRN acts only in absence of FA/BRCA and NHEJ pathways
- CHK2: symbol S_7; initial 0; levels 0-1. Checkpoint 2 kinase (human) UniProt AccessionID: O96017 for more info: http://www.ncbi.nlm.nih.
- FANCD2I: symbol S_8; initial 0; levels 0-1
- RAD51: symbol S_9; initial 0; levels 0-1. *RAD51 is a downstream FA/BRCA pathway mutant cell
- CHK1: symbol S_10; initial 0; levels 0-1. Checkpoint Kinase 1- an effector kinase UniProt AccessionID: O14757 for more info:
- PCNATLS: symbol S_11; initial 0; levels 0-1. Proliferation cell nuclear antigen (PCNA), translesion synthesis (TLS) PCNA (human) UniProt AccessionID: P12004
- KU: symbol S_12; initial 0; levels 0-1. KU70 an NHEJ protein
- FANCM: symbol S_13; initial 0; levels 0-1. *FANCM/FAAp24 protein complex
- FANCJBRCA1: symbol S_14; initial 0; levels 0-1. FANCJBRCA1 protein
- ssDNARPA: symbol S_15; initial 0; levels 0-1. Single strand DNA Replication Protein A
- XPF: symbol S_16; initial 0; levels 0-1
- ATM: symbol S_17; initial 0; levels 0-1. Ataxia Telangiectasia Mutated UniProt ID: Q13315 Gene Name: ATM Gene ID: 472
- USP1: symbol S_18; initial 0; levels 0-1
- DNAPK: symbol S_19; initial 0; levels 0-1. DNA-activated protein kinase
- FAN1: symbol S_20; initial 0; levels 0-1. * 5 ' endonuclease
- DSB: symbol S_21; initial 0; levels 0-1. *Double-strand breaks
- ICL: symbol S_22; initial 0; levels 0-1. Interstrand cross links
- NHEJ: symbol S_23; initial 0; levels 0-1. DNA End Joining Repair protein For more info: http://www.ncbi.nlm.nih.gov/mesh/?term=nhej
- H2AX: symbol S_24; initial 0; levels 0-1. H2AX histone
- FANCD1N: symbol S_25; initial 0; levels 0-1. *FANCD1N is a downstream FA/BRCA pathway mutant cell
- CHKREC: symbol S_26; initial 0; levels 0-1. Checkpoint Recovery Process
- MUS81: symbol S_27; initial 0; levels 0-1. * (MUS81/EME1) a heterodimer with 3' endonuclease activity
- BRCA1: symbol S_28; initial 0; levels 0-1. BRCA1 protein UniProt AccessionID: Q3B891

Logical rules
- p53: level 1 if S_4 = 1 and S_10 = 1 and not (S_26 = 1) or S_17 = 1 and S_7 = 1 and not (S_26 = 1) or S_19 = 1 and not (S_26 = 1); otherwise 0
   inputs: ATM (activates), CHK1 (activates), CHK2 (activates), CHKREC (inhibits), ATR (activates), DNAPK (activates)
- FAcore: level 1 if S_13 = 1 and (S_17 = 1 or S_4 = 1) and not (S_26 = 1); otherwise 0
   inputs: ATM (activates), FANCM (activates), CHKREC (inhibits), ATR (activates)
   FANCM in conjunction with either ATM or ATR [1, 3, 4, 5]. CHKREC negatively regulates FAcore [1, 2, 3, 4, 5].
- HRR: level 1 if S_21 = 1 and S_28 = 1 and S_25 = 1 and S_9 = 1 and not (S_26 = 1); otherwise 0
   inputs: BRCA1 (activates), DSB (activates), FANCD1N (activates), CHKREC (inhibits), RAD51 (activates)
   BRCA1 in conjunction with DSB and RAD51 and FANCD1N positively regulates HRR [1, 2, 3, 4, 5]. CHKREC negatively regulates HRR [1].
- ATR: level 1 if S_13 = 1 and not (S_26 = 1) or S_17 = 1 and not (S_26 = 1) or S_15 = 1 and not (S_26 = 1); otherwise 0
   inputs: ATM (activates), ssDNARPA (activates), FANCM (activates), CHKREC (inhibits)
   ATM positively regulates ATR [1, 2, 3, 4]. FANCM positively regulates ATR [1, 2, 3, 4]. ssDNARPA positively regulates ATR [1, 2, 3, 4]. CHKREC negatively regulates ATR [1].
- ADD: level 1 if S_5 = 1 and not (S_11 = 1) or S_27 = 1 and (S_16 = 1 or S_20 = 1) and not (S_11 = 1); otherwise 0
   inputs: ADD (activates), XPF (activates), FAN1 (activates), PCNATLS (inhibits), MUS81 (activates)
   ADD positively regulates ADD [1, 2, 3, 4]. MUS81 in conjunction with either FAN1 or XPF positively regulates ADD {[1] [2] [3] [4]} PCNATLS inhibits ADD [1, 2, 3, 4]
- MRN: level 1 if S_21 = 1 and S_17 = 1 and not (S_9 = 1 or S_26 = 1 or S_12 = 1 and S_8 = 1); otherwise 0
   inputs: ATM (activates), FANCD2I (activates), KU (inhibits), DSB (activates), CHKREC (inhibits), RAD51 (inhibits)
   ATM in conjunction with DSB positively regulate MRN [1, 2, 3]. CHKRECand RAD51 independently negatively regulate MRN [1]. , FACND2I and KU in conjunction negatively regulate MRN [1].
- CHK2: level 1 if S_4 = 1 and not (S_26 = 1) or S_17 = 1 and not (S_26 = 1) or S_19 = 1 and not (S_26 = 1); otherwise 0
   inputs: ATM (activates), CHKREC (inhibits), ATR (activates), DNAPK (activates)
   ATM positively regulates CHK2 [1, 2, 3, 4]. ATR positively regulates CHK2 [1, 2, 3, 4]. DNAPK positively regulates CHK2 [1, 2, 3, 4]. CHKREC negatively regulates CHK2 [1, 2, 3, 4].
- FANCD2I: level 1 if S_2 = 1 and (S_17 = 1 or S_4 = 1 or S_24 = 1 and S_21 = 1) and not (S_18 = 1); otherwise 0
   inputs: ATM (activates), FAcore (activates), H2AX (activates), USP1 (inhibits), DSB (activates), ATR (activates)
   FAcore in conjunction with either ATM or ATR positively regulates FANCD2I [1, 2, 7, 8, 9]. DSB in conjunction with H2AX positively regulates FANCD2I [1, 7, 8 9]. USP1 negatively regulates FANCD2I [1, 3, 4, 5, 6, 7, 8, 9].
- RAD51: level 1 if S_15 = 1 and S_25 = 1 and not (S_26 = 1); otherwise 0
   inputs: ssDNARPA (activates), FANCD1N (activates), CHKREC (inhibits)
   FANCD1N in conjunction with ssDNARPA positively regulate RAD51 [1, 2, 3, 4]. CHKREC negatively regulates RAD51 [1].
- CHK1: level 1 if S_17 = 1 and not (S_26 = 1) or S_4 = 1 and not (S_26 = 1) or S_19 = 1 and not (S_26 = 1); otherwise 0
   inputs: ATM (activates), CHKREC (inhibits), ATR (activates), DNAPK (activates)
   ATM positively regulates CHK1 [1, 2, 3]. ATR positively regulates CHK1 [1, 2, 3]. DNAPK positively regulates CHK1 [1, 2, 3]. CHKREC negatively regulates CHK1 [1, 2, 3].
- PCNATLS: level 1 if S_5 = 1 and not (S_20 = 1 or S_18 = 1) or S_2 = 1 and S_5 = 1 and not (S_20 = 1 or S_18 = 1); otherwise 0
   inputs: ADD (activates), FAcore (activates), USP1 (inhibits), FAN1 (inhibits)
   ADD positively regulates PCNATLS [1, 2, 3, 4]. ADD in conjunction with FAcore positively regulates PCNATLS [1, 2, 3, 4, 5]. FAN1 in conjunction with USP1 negatively regulates PCNATLS [1, 2, 3].
- KU: level 1 if S_21 = 1 and not (S_8 = 1 or S_26 = 1 or S_6 = 1); otherwise 0
   inputs: FANCD2I (inhibits), DSB (activates), CHKREC (inhibits), MRN (inhibits)
   DSB activates KU, whereas CHREC, FANCD2I, or MRN inhibit KU.
- FANCM: level 1 if S_22 = 1 and not (S_26 = 1); otherwise 0
   inputs: CHKREC (inhibits), ICL (activates)
   ICL positively regulates FANCM [1, 2, 3]. CHKREC negatively regulates FANCM [1, 2, 3].
- FANCJBRCA1: level 1 if S_15 = 1 and (S_17 = 1 or S_4 = 1) or S_22 = 1 and (S_17 = 1 or S_4 = 1); otherwise 0
   inputs: ATM (activates), ssDNARPA (activates), ICL (activates), ATR (activates)
   Either ATM or ATR act in conjunction with either ICL or ssDNARPA to activate FANCJBRCA1 [1, 2, 3].
- ssDNARPA: level 1 if S_21 = 1 and (S_6 = 1 or S_8 = 1 and S_14 = 1) and not (S_9 = 1 or S_12 = 1); otherwise 0
   inputs: FANCD2I (activates), KU (inhibits), DSB (activates), FANCJBRCA1 (activates), RAD51 (inhibits), MRN (activates)
   DSB with the combination of FANCD2I and FANCJBRCA1 will activate ssDNARPA [1, 2]. DSB in conjunction with MRN will positively regulate ssDNARPA [1, 2]. KU in conjunction with RAD51 positively regulates ssDNARPA [1, 2].
- XPF: level 1 if S_1 = 1 and S_27 = 1 and not (S_2 = 1 and S_8 = 1 and S_20 = 1) or S_27 = 1 and not (S_13 = 1); otherwise 0
   inputs: p53 (activates), FAcore (inhibits), FANCD2I (activates), FANCM (inhibits), FAN1 (activates), MUS81 (activates)
- ATM: level 1 if S_21 = 1 and not (S_26 = 1) or S_4 = 1 and not (S_26 = 1); otherwise 0
   inputs: DSB (activates), CHKREC (inhibits), ATR (activates)
   ATR positively regulates ATM [1, 2, 3]. DSB positively regulates ATM [1, 2, 3]. CHKREC negatively regulates ATM [1, 2, 3].
- USP1: level 1 if S_11 = 1 and not (S_13 = 1) or S_25 = 1 and S_8 = 1 and not (S_13 = 1); otherwise 0
   inputs: FANCD2I (activates), FANCM (inhibits), FANCD1N (activates), PCNATLS (activates)
- DNAPK: level 1 if S_21 = 1 and S_12 = 1 and not (S_26 = 1); otherwise 0
   inputs: KU (activates), DSB (activates), CHKREC (inhibits)
   DSB in conjunction with KU positively regulate DNAPK [1, 2, 3, 4]. CHKREC negatively regulates DNAPK [1].
- FAN1: level 1 if S_27 = 1 and S_8 = 1; otherwise 0
   inputs: FANCD2I (activates), MUS81 (activates)
   MUS81 and FANCD2I in conjunction positively regulate FAN1 [1, 2, 3].
- DSB: level 1 if S_21 = 1 and not (S_23 = 1 or S_3 = 1) or S_20 = 1 and not (S_23 = 1 or S_3 = 1) or S_16 = 1 and not (S_23 = 1 or S_3 = 1); otherwise 0
   inputs: DSB (activates), NHEJ (inhibits), XPF (activates), FAN1 (activates), HRR (inhibits)
   DSB positively regulates DSB [1, 2, 3, 4]. FAN1 positively regulates DSB [1, 2, 3, 4]. XPF positively regulates DSB [1, 2, 3, 4]. HRR negatively regulates DSB [1, 2, 3, 4]. NHEJ negatively regulates DSB [1, 2, 3, 4].
- ICL: level 1 if S_22 = 1 and not (S_21 = 1); otherwise 0
   inputs: DSB (inhibits), ICL (activates)
   ICL can activate itself, and DSB is a dominant negative regulator.
- NHEJ: level 1 if S_12 = 1 and S_21 = 1 and S_19 = 1 and not (S_17 = 1 and S_4 = 1) or S_16 = 1 and S_21 = 1 and S_19 = 1 and not (S_14 = 1 and S_15 = 1 or S_26 = 1); otherwise 0
   inputs: ATM (inhibits), ssDNARPA (activates), KU (activates), DSB (activates), FANCJBRCA1 (inhibits), XPF (activates), CHKREC (inhibits), ATR (activates), DNAPK (activates)
   DSB, DNAPK, and KU in conjunction positively regulate NHEJ [1, 2]. DSB, DNAPK, and XPF in conjunction positively regulate NHEJ [1, 2]. ATM and ATR in conjunction negatively regulate NHEJ in the presence of DSB, DNAPK, AND KU [1]. FANCJBRCA1 and ssDNARPA in conjunction negatively regulate NHEJ in the presence of DSB, DNAPK, and XPF [1]. CHKREC negatively regulates NHEJ in the presence of DSB, DNAPK, and XPF [1].
- H2AX: level 1 if S_21 = 1 and (S_17 = 1 or S_4 = 1 or S_19 = 1) and not (S_26 = 1); otherwise 0
   inputs: ATM (activates), DSB (activates), CHKREC (inhibits), ATR (activates), DNAPK (activates)
   DSB and either ATM or ATR or DNAPK activates H2AX [1, 2, 3, 4]. CHKREC negatively regulates H2AX [1, 2]
- FANCD1N: level 1 if S_8 = 1 and S_15 = 1 and not (S_26 = 1) or S_15 = 1 and S_28 = 1; otherwise 0
   inputs: ssDNARPA (activates), BRCA1 (activates), FANCD2I (activates), CHKREC (inhibits)
   ssDNARPA and either BRCA1 or FANCD2I positively regulate FAND1N [1, 2, 3, 4]. CHKREC negatively regulates FANCD1N [1, 2, 3, 4].
- CHKREC: level 1 if S_23 = 1 and not (S_21 = 1) or S_3 = 1 and not (S_21 = 1) or S_11 = 1 and not (S_21 = 1) or not (S_5 = 1 or S_21 = 1 or S_23 = 1 or S_22 = 1 or S_26 = 1 or S_3 = 1 or S_11 = 1); otherwise 0
   inputs: ADD (inhibits), DSB (inhibits), NHEJ (activates), ICL (inhibits), CHKREC (inhibits), HRR (activates), PCNATLS (activates)
   PCNATLS or NHEJ or HRR in combination with the absence of DSB will activate CHKREC (Inferred interaction) [1]. CHKREC inactivates itself [1]. DSB negatively regulates CHKREC [1, 2, 3, 4]. ADD negatively regulates CHKREC [1]. ICL negatively regulates CHKREC [1].
- MUS81: level 1 if S_22 = 1; otherwise 0
   inputs: ICL (activates)
   *ICL positively regulates MUS81 [1, 2]
- BRCA1: level 1 if S_21 = 1 and (S_17 = 1 or S_7 = 1 or S_4 = 1) and not (S_26 = 1); otherwise 0
   inputs: ATM (activates), CHK2 (activates), DSB (activates), CHKREC (inhibits), ATR (activates)
   DSB in conjunction with either ATM or CHK2 or ATR positively regulates BRCA1 [1, 2, 3, 4, 5]. CHKREC negatively regulates BRCA1 [1].